Target: ECRG4
Organism: Homo sapiens
Identifier: Q9H1Z8
Protein name: Augurin

Regulation collected from pathway and interaction resources:
- FOXP3 (Forkhead box protein P3) regulates transcription of ECRG4 [HTRIdb; PMID 20554955]

Intercellular roles and location: ecm, intracellular, plasma membrane, secreted